4'-phosphopantetheinyl transferase AcpT (acpT, b3475, UniProt P37623)

Organism: Escherichia coli K-12 MG1655
EC: 2.7.8.7
General function: Involved in magnesium ion binding
Specific function: May be involved in an alternative pathway for phosphopantetheinyl transfer and holo-ACP synthesis in E.coli. The native apo-protein substrate is unknown. Is able to functionally replace AcpS in vivo but only when expressed at high levels

Reactions:
Coenzyme A + Apo-[acyl-carrier-protein] <=> Adenosine 3',5'-diphosphate + Acyl-carrier protein
apoprotein [acyl carrier protein] + Coenzyme A => acyl carrier protein + Hydrogen ion + Adenosine 3',5'-diphosphate

Pathways:
Pantothenate and CoA biosynthesis (ec00770)

Metabolites:
Adenosine 3',5'-diphosphate; Coenzyme A; Hydrogen ion

Gene Ontology:
Function: binding; catalytic activity; cation binding; holo-[acyl-carrier-protein] synthase activity; ion binding; magnesium ion binding; metal ion binding; phosphotransferase activity, for other substituted phosphate groups; transferase activity; transferase activity, transferring phosphorus-containing groups
Process: biosynthetic process; macromolecule biosynthetic process; metabolic process

References:
PMID 9278503, PMID 10625633, PMID 16738553, PMID 8939709, PMID 8041620